Pathway figure: Antioxidant and anti-inflammatory potential of camel and donkey milk
Paper: Non-Bovine Milk as Functional Foods with Focus on Their Antioxidant and Anti-Inflammatory Bioactivities. Yan Li, et al. Antioxidants (Basel). 2025 Jul;14(7). PMC12291644, F1
Possible Homo sapiens genes, matched automatically to the figure's text: CUL3, MYD88, CAT

Caption: Antioxidant and anti-inflammatory potential of camel and donkey milk. This figure illustrates the comprehensive protective mechanism by which camel and donkey milk components counteract cellular damage caused by oxidative stress. Environmental stressors, pathogens, and toxicants enter the cell through toll-like receptor 4 (TLR4) and activate myeloid differentiation factor 88 (MyD88) pathway, leading to the generation of reactive oxygen species (ROS). ROS production results in mitochondrial damage and triggers oxidative stress, which normally would lead to cellular dysfunction and apoptosis. Camel and donkey milk components intervene in this cascade by modulating key signaling pathways—specifically inhibiting nuclear factor kappa-light-chain-enhancer of activated B cells (NF-κB) signaling to reduce inflammation and regulating apoptotic signaling to promote anti-apoptotic responses. The activation of nuclear factor erythroid-2 related factor 2 (Nrf2) signaling leads to enhanced antioxidant responses, which suppress oxidative stress and consequent damage
